VAV1 (Homo sapiens): relations recorded in Comparative Toxicogenomics Database
Gene-to-gene relations here were derived automatically, often by joining two papers through a shared chemical. They need not mean that one gene acts on the other.

VAV1 controls production of inositol phosphate [PMID 27542411].
VAV1 has its state changed by COL1A1.
VAV1 is affected by 2,3,7,8-tetrachlorodibenzodioxine [PMID 20561557]; Arsenic [PMID 24525453]; Arsenic Trioxide [PMID 15894607]; CGP 52608 [PMID 28238834]; Licochalcone B [PMID 33647349]; N(alpha)-methyl-L-tryptophan [PMID 31054353]; N-formyl-L-methionyl-L-leucyl-L-phenylalanine [PMID 25980585]; Resveratrol [PMID 26482867]; acetylsalicylic acid [PMID 15928584]; aldehyde [PMID 25014914]; all-trans-retinoic acid [PMID 15894607, 33167477]; atrazine [PMID 22378314]; azathioprine [PMID 12697733]; benzo[a]pyrene [PMID 27901495]; butanal [PMID 26079696]; cisplatin [PMID 27392435]; diuron [PMID 35967413]; genistein [PMID 20561557]; mercaptopurine [PMID 12697733]; nickel atom [PMID 23195993, 25583101]; pentanal [PMID 26079696]; propanal [PMID 26079696]; protein kinase inhibitor [PMID 28003376]; silicon dioxide [PMID 25895662]; tamibarotene [PMID 17229644].
VAV1 is in a complex with PLCG2; PRKCQ; PTPN11; RORA.